A KEGG ortholog group

Name of this ortholog: PRELI domain-containing protein 1, mitochondrial
KEGG ortholog K27964
Symbol: PRELID1, UPS1

Genes in model organisms:
- Homo sapiens (human): PRELID1
- Drosophila melanogaster (fruit fly): prel
- Saccharomyces cerevisiae (budding yeast): UPS1
- Rattus norvegicus (rat): Prelid1
